Organism: Homo sapiens
Type: enzyme
EC: 6.2.1.15, 6.2.1.3, 6.2.1.-
Location: Membrane; Multi-pass membrane protein (Probable)
General function: Involved in catalytic activity
Specific function: Involved in translocation of long-chain fatty acids (LFCA) across the plasma membrane. Appears to be the principal fatty acid transporter in small intestinal enterocytes. Plays a role in the formation of the epidermal barrier. Required for fat absorption in early embryogenesis. Has acyl-CoA ligase activity for long-chain and very-long-chain fatty acids
Domains: AMP-binding (PF00501)

Associated metabolites
Palmityl-CoA; Heptadecanoyl CoA; Stearoyl-CoA; Eicosanoyl-CoA; Acetyl-CoA; Propionyl-CoA; Butyryl-CoA; Pentanoyl-CoA; Heptanoyl-CoA; Octanoyl-CoA; Nonanoyl-CoA; Decanoyl-CoA (n-C10:0CoA); Undecanoyl-CoA; Lauroyl-CoA; Tetracosanoyl-CoA; Crotonoyl-CoA; Glutaconyl-CoA; trans-2-Hexenoyl-CoA; (2E)-Octenoyl-CoA; (2E)-Decenoyl-CoA; (2E)-Tetradecenoyl-CoA; 3Z-dodecenoyl-CoA; (2E)-Dodecenoyl-CoA; Isobutyryl-CoA; 2-Methylhexanoyl-CoA; Isovaleryl-CoA; Pristanoyl-CoA; Tridecanoic acid; Myristic acid; Palmitic acid; Stearic acid; Arachidonic acid; Arachidic acid; Heptadecanoic acid; Pentadecanoic acid; 2-Methylbutyryl-CoA; Acrylyl-CoA; (2E)-Hexadecenoyl-CoA; trans-Octadec-2-enoyl-CoA; Hexanoyl-CoA

Gene Ontology
Function: catalytic activity
Process: metabolic process

References
PMID 14702039, PMID 15489334, PMID 15164053, PMID 9878842, PMID 14715877, PMID 19631310

Protein: Long-chain fatty acid transport protein 4 (gene SLC27A4, UniProt Q6P1M0, HMDBP06873, locus 9q34.11); also called FATP-4, Fatty acid transport protein 4, Solute carrier family 27 member 4